A mathematical model


Rules and equations
- Etot = ES + E
- Sinp = aa * (1 + b * sin(1 / period * time * 6.28319))
- d(S)/dt = Sinp + k_1 * ES - k1 * S * E
- d(P)/dt = k2 * ES - k3 * P
- d(E)/dt = vE + (k_1 + k2) * ES - k1 * S * E - kE * E
- d(ES)/dt = k1 * S * E - (k_1 + k2) * ES
- k_1 = keq * k1

Parameters
keq = 1e-12 mM; S = 1e-06 mM; P = 0 mM; k3 = 0.0001 1/hr; k2 = 10 hr^-1; k1 = 1000 1/(mM*hr); E = 1e-09 mM; vE = 0.0001 mM/hr; ES = 0 mM; period = 24 hr; b = 0.01; kE = 0.0001 1/hr
aa = 0.0001 mM*hr^-1

This is EnzLysis_0 (Physiome JSim model).



MODEL NUMBER: 0151 MODEL NAME: EnzLysis SHORT DESCRIPTION: An enzyme E is synthesized at a constant rate, and degraded in a first order process, -ke*E, only when it is unbound. Input of S is sinusoidal. The system amplifies to give an oscillation in product P. From Reich and Selkov 1981 and really from Selkov 1968. End of program FIGURE: Substrate reaction is facilitated by enzyme to form product P |----------------------- | ^ v k1> k2> | Reaction is: S + E <----> ES <----> P + E ^ \ <k_1 / \ / v synth, ve ka*E generation and degradation of E
DETAILED DESCRIPTION: Grisolia (1964) noted that enzyme degradation was a normal and apparently regulated process, and that the rates of degradation were much higher when the enzyme was not bound to substrate. The system for cleaning out damaged proteins takes place mostly in lyzosomes where the proteins are taken apart and the amino acids made available for new protein building. The process, autophagy, or eating of self, was identified by Ciechanover (2012 for his review) as an important feature of cell survival, keeping the house clean and tidy, for which he was awarded a Nobel Prize. In mice, He and colleagues found that rates of autophagy were increased by exercise, and that the mice lived longer. The model, taken from Reich and Sel'kov (1981), assumes a constant rate of synthesis, vE, of the enzyme E by transcription from the genome, and lysis of E by a first order hydrolysis, kE. Substrate S is supplied at a sinusoidally varying rate Sinp. Under the conditions, the enzyme is almost fully bound most of the time, i.e. ES/(ES+E) is close to 1.0 so there is little degradataion. When S gets used up, ES -> E and degradation occurs.
SHORTCOMINGS/GENERAL COMMENTS: - The solutions are most sensitive to the choice of solver. Use Radau or CVODE, both of which are very fast compared to the Dopri5 and the other Runge-Kutta methods. or next level steps
KEY WORDS: enzyme lysis, chaos, hydrolysis, synthesis, degradation, energy metabolism, dissociation constant, first order reaction, proteins
REFERENCES: Ciechanover A. Intracellular Protein Degradation: From a Vague Idea through the Lysosome and the Ubiquitin- Proteasome System and onto Human Diseases and Drug Targeting. Ramban Maimonides Med J 3: 1-20, 2012.
He C, Bassik MC, Moresi V, Sun K, Wei Y, Zou Z, An Z, Loh J, Fisher J, Sun Q, Korsmeyer S, Packer M, May HI, Hill JA, Virgin HW, Gilpin C, Xiao G, Bassel-Duby R, Scherer PE, and Levine B. Exercise-induced BCL2-regulated autophagy is required for muscle glucose homeostasis. Nature advance online publication: 2012/01/18/online, 2012/01/18/online.
Grisolia S. The catalytic environment and its biological implications. Physiol Rev 44: 657-714, 1964.
Reich JG and Sel'kov EE. Energy Metabolism of the Cell: A Theoretical Treatise. London: Academic Press, 1981. (p 40)
Selkov EE. Self-oscillations in glycolysis. 1. A simple kinetic model. European J Biochem 4: 79-86, 1968.
REVISION HISTORY: Original Author : JBB Date: 02/22/12 Revised by: BEJ Date:27feb12 : Update comment format and plot pages.